AT2G42990, GDSL esterase/lipase (Arabidopsis thaliana)
======================================================

Lipid-related gene in the LIPID MAPS Proteome Database (LMP010294). Gene ID 818901. UniProt Q67ZI9.

Synonyms: F23E6.2; F23E6_2
Alternate names: GDSL esterase/lipase
EC Number: 3.1.1.-
Similarity: Belongs to the 'GDSL' lipolytic enzyme family. {ECO:0000305}.
Subcellular Location: Secreted {ECO:0000305}.
BioCyc pathways: triacylglycerol degradation
GO function: hydrolase activity, acting on ester bonds (IEA)
GO process: lipid catabolic process (IEA)
GO component: extracellular region (IEA)
Domains: Lipase, GDSL